Organism: Homo sapiens
Source: iPTMnet

Substrates (phosphorylation sites) (1):
- PTK2 (protein tyrosine kinase 2): Y397 (HPRD); Y397 (SIGNOR); PMID 11314030, 12370821, 17016520, 20068231, 7509446, 7529876

Enzyme: CRK (CRK proto-oncogene, adaptor protein)
